ModelSEED model template for Gram-positive bacteria, version 7. Each reaction is followed by the functional roles that bring it into a model.

NADH + O2 + H+ + Ethylenzene => NAD + cis-1,2-Dihydro-3-ethylcatechol (rxn03740; conditional)
NAD + cis-1,2-Dihydro-3-ethylcatechol <=> NADH + H+ + 3-Ethylcatechol (rxn03624; conditional)
O2 + 3-Ethylcatechol => H+ + 2-Hydroxy-6-oxo-octa-2,4-dienoate (rxn03716; gapfilling)
H2O + 2-Hydroxy-6-oxo-octa-2,4-dienoate <=> H+ + Propionate + Oxopent-4-enoate (rxn03667; conditional)
ATP + CoA + Benzoyl acetate => PPi + AMP + Benzoyl acetyl-CoA (rxn03752; conditional)
CoA + Benzoyl acetyl-CoA <=> Acetyl-CoA + H+ + Benzoyl-CoA (rxn03796; conditional)
CO2 + Acetophenone <=> H+ + Benzoyl acetate (rxn03753; conditional)
O2 + 2 Acetophenone => 2 2-Hydroxyacetophenone (rxn03727; conditional)
NADH + O2 + H+ + Ethylenzene => H2O + NAD + (S)-1-Phenylethanol (rxn11656; conditional)
NADH + O2 + H+ + (S)-1-Phenylethanol => 2 H2O + NAD + Acetophenone (rxn11657; conditional)

These steps belong to the pathway Ethylbenzene degradation.